Pathway: L-methionine biosynthesis via de novo pathway
Organism: Yersinia pestis bv. Antiqua (strain Antiqua)

Class: Amino-acid biosynthesis

Sub-pathway: L-methionine from L-homocysteine (MetE route)
Step 1 of 1: 5-methyltetrahydropteroyltriglutamate--homocysteine methyltransferase, gene metE (YPA_0236), UniProt Q1CBG7, EC 2.1.1.14
  5-methyltetrahydropteroyltri-L-glutamate + L-homocysteine = tetrahydropteroyltri-L-glutamate + L-methionine [RHEA:21196]
  Cofactors: Zn(2+)
  Evidence for the pathway: by sequence model

Sub-pathway: O-succinyl-L-homoserine from L-homoserine
Step 1 of 1: Homoserine O-succinyltransferase, gene metAS (YPA_0015), UniProt Q1CC38, EC 2.3.1.46
  L-homoserine + succinyl-CoA = O-succinyl-L-homoserine + CoA [RHEA:22008]
  Location: Cytoplasm
  Evidence for the pathway: by sequence model
